Organism: Saccharomyces cerevisiae S288C
Assembly: Heterotrimer

Components:
SNF1 (Carbon catabolite-derepressing protein kinase, UniProt P06782), 1 copy
SNF4 (5'-AMP-activated protein kinase subunit gamma, UniProt P12904), 1 copy
GAL83 (SNF1 protein kinase subunit beta-3, UniProt Q04739), 1 copy

EC: 2.7.11.1
Evidence: biological system reconstruction evidence based on paralogy evidence used in manual assertion (ECO:0005546)
References: PMID 24483210

Complex: Snf1 protein kinase complex variant GAL83
Complex Portal accession: CPX-231
Also called: Snf1 serine/threonine protein kinase complex; AMPK; AMP-activated protein kinase complex

Energy sensor protein kinase complex, activated by glucose depletion. Regulates cellular energy metabolism by activating energy-producing pathways and inhibiting energy-consuming processes via derepression of glucose-repressed genes. Required for the diauxic shift, in which genes required for mitochondrial oxidative metabolism (normally repressed by glucose) are switched on; growth then resumes at a lower rate. Role in filamentous invasive growth, on glucose depletion, in haploid cells. Regulates haploid invasive growth in response to glucose depletion by affecting adherence by antagonizing NRG1- and NRG2-mediated repression of the FLO11 flocculin and adhesin gene. The activity of this complex is modulated by reversible phosphorylation of SNF1 Thr-210 which increases in response to glucose starvation and correlates with large increases in cellular ADP-to-ATP and AMP-to-ATP ratios. Binding of ADP, but not AMP, to the complex protects against dephosphorylation of Thr-210, suggesting that ADP, rather than AMP, may be the critical activating signal. When glucose levels are high, the complex is cytoplasmic. Upon glucose depletion, Gal83-containing SNF1 locates to the nucleus.

Properties: By similarity to the SNF1 protein kinase complex variant SIP2, a central component of the heterotrimer interface is an eight-stranded, mostly antiparallel beta-sheet, formed with four strands from SNF1, three strands from GAL83 and one strand from SNF4 SNF4 binds two molecules of adenine nucleotide and NADH. GAL83 binds carbohydrates.

Gene Ontology: NADH binding (GO:0070404); protein serine/threonine kinase activity (GO:0004674); ATP binding (GO:0005524); ADP binding (GO:0043531); regulation of cellular response to glucose starvation (GO:1904547); regulation of invasive growth in response to glucose limitation (GO:2000217); filamentous growth (GO:0030447); nucleotide-activated protein kinase complex (GO:0031588)